Reaction catalysed:
- 2 (2R)-3-phosphoglycerate + 2 H(+) = D-ribulose 1,5-bisphosphate + CO2 + H2O
Rhea reactions: 2 (2R)-3-phosphoglycerate + 2 H(+) = D-ribulose 1,5-bisphosphate + CO2 + H2O (RHEA:23124)
Cofactors recorded on its proteins: Mg(2+) (673)

Swiss-Prot proteins (697 in 666 organisms):
- Abies firma (Momi fir): rbcL (O78258)
- Abies homolepis (Nikko fir): rbcL (O78259)
- Abies magnifica (California red fir) (Abies amabilis var. magnifica): rbcL (P24671)
- Abies mariesii (Marie's fir): rbcL (O78261)
- Abies sachalinensis (Sakhalin fir) (Abies veitchii var. sachalinensis): rbcL (O78262)
- Abies veitchii (Veitch fir): rbcL (O78260)
- Acaryochloris marina (strain MBIC 11017): cbbL (B0CCC1)
- Acer saccharum (Sugar maple): rbcL (P28376)
- Acidiphilium cryptum (strain JF-5): cbbL (A5FWR1)
- Acidithiobacillus ferrooxidans (Thiobacillus ferrooxidans): cbbL1 (P0C916), cbbL2 (P0C917)
- Acidithiobacillus ferrooxidans (strain ATCC 23270 / DSM 14882 / CIP 104768 / NCIMB 8455) (Ferrobacillus ferrooxidans (strain ATCC 23270)): cbbL1 (B7JB30), cbbL2 (B7JA24)
- Acorus calamus (Sweet flag): rbcL (Q3V526)
- Acorus calamus var. americanus (American sweet flag) (Acorus americanus): rbcL (A9LYA9)
- Acrostichum aureum (Golden leather fern): rbcL (P43222)
- Actinidia chinensis (Kiwi) (Yangtao): rbcL (P28377)
- Adenium obesum (Desert rose) (Nerium obesum): rbcL (O99000)
- Adiantum capillus-veneris (Maidenhair fern): rbcL (P36476)
- Adiantum pedatum (Northern maidenhair fern): rbcL (P43223)
- Adoxa moschatellina (Moschatel): rbcL (P28378)
- Aegilops crassa (Persian goatgrass) (Triticum crassum): rbcL (P25413)
- Aegilops tauschii (Tausch's goatgrass) (Aegilops squarrosa): rbcL (P25414)
- Aesculus pavia (Red buckeye): rbcL (Q31827)
- Aethionema cordifolium (Lebanon stonecress): rbcL (A4QJC3)
- Aethionema grandiflorum (Persian stone-cress): rbcL (A4QJK7)
- Afipia carboxidovorans (strain ATCC 49405 / DSM 1227 / KCTC 32145 / OM5) (Oligotropha carboxidovorans): cbbL (Q6LBA6)
- Afrocarpus gracilior (African fern pine) (Podocarpus gracilior): rbcL (P24680)
- Agrostis stolonifera (Creeping bentgrass): rbcL (A1EA16)
- Ailanthus altissima (Tree-of-heaven) (Toxicodendron altissimum): rbcL (Q07209)
- Ajuga chamaepitys (Yellow bugle) (Teucrium chamaepitys): rbcL (Q31655)
- Akania bidwillii (Turnipwood) (Akania lucens): rbcL (Q07281)
- Albidiferax ferrireducens (strain ATCC BAA-621 / DSM 15236 / T118) (Rhodoferax ferrireducens): cbbM (Q21YM9)
- Alisma plantago-aquatica (Common water-plantain): rbcL (P34767)
- Alkalilimnicola ehrlichii (strain ATCC BAA-1101 / DSM 17681 / MLHE-1): cbbL (Q0A4R1)
- Allochromatium vinosum (strain ATCC 17899 / DSM 180 / NBRC 103801 / NCIMB 10441 / D) (Chromatium vinosum): cbbL1 (P22849), cbbL2 (P22859)
- Alluaudia procera (Madagascan ocotillo) (Didierea procera): rbcL (P25826)
- Alnus incana (White alder): rbcL (Q06021)
- Alvinoconcha hessleri symbiotic bacterium: cbbL (P24672)
- Amaranthus hypochondriacus (Prince-of-Wales feather) (Amaranthus hybridus var. hypochondriacus): rbcL (P16306)
- Amaranthus tricolor (Joseph's coat) (Amaranthus gangeticus): rbcL (P48682)
- Amborella trichopoda: rbcL (Q70XZ5)
- Amorphophallus titanum (Titan arum) (Conophallus titanum): rbcL (Q8MD78)
- Ananas comosus (Pineapple) (Ananas ananas): rbcL (P48683)
- Anemia mexicana (Mexican fern): rbcL (Q31674)
- Aneura mirabilis (Parasitic liverwort) (Cryptothallus mirabilis): rbcL (B0YPN8)
- Angiopteris evecta (Mule's foot fern) (Polypodium evectum): rbcL (Q31680)
- Angiopteris lygodiifolia (Turnip fern): rbcL (P28258)
- Anthocercis viscosa (Sticky tailflower): rbcL (Q31859)
- Anthoceros angustus (Hornwort) (Anthoceros formosae): rbcL (Q31795)
- Anthocleista grandiflora (Forest fever tree) (Anthocleista zambesiaca): rbcL (P36478)
- Anthospermum herbaceum: rbcL (Q31669)
- Antirhea lucida (Palo iloron) (Stenostomum lucidum): rbcL (Q31672)
- Antirrhinum majus (Garden snapdragon): rbcL (Q05554)
- Antithamnion sp. (Red alga): rbcL (P24624)
- Antrophyum reticulatum (Ox-tongue fern): rbcL (P43224)
- Aphelandra sinclairiana (Orange shrimp plant) (Panama Queen): rbcL (P28379)
- Apium graveolens (Celery): rbcL (P28380)
- Apocynum cannabinum (Hemp dogbane): rbcL (Q05984)
- Arabidopsis thaliana (Mouse-ear cress): rbcL (O03042)
- Arabis hirsuta (Hairy rock-cress) (Turritis hirsuta): rbcL (A4QK26)
- Archaeoglobus fulgidus (strain ATCC 49558 / DSM 4304 / JCM 9628 / NBRC 100126 / VC-16): rbcL (O28635)
- Arenaria drummondii (Drummond sandwort): rbcL (P25827)
- Argyrochosma delicatula (Delicate cloak fern) (Notholaena delicatula): rbcL (Q32663)
- Aristea glauca: rbcL (P93890)
- Arthropteris beckleri (Fern) (Polypodium beckleri): rbcL (P43225)
- Asarum canadense (Wild ginger): rbcL (P36479)
- Asclepias exaltata (Poke milkweed): rbcL (P36480)
- Asperula laevigata (Smooth woodruff): rbcL (Q31809)
- Aspidistra elatior (Cast-iron plant) (Barroom plant): rbcL (P92445)
- Atriplex patula (Common orache): rbcL (P19160)
- Atriplex rosea (Red orache) (Tumbling saltweed): rbcL (P20455)
- Atropa belladonna (Belladonna) (Deadly nightshade): rbcL (Q8RU60)
- Aurantimonas manganoxydans (strain ATCC BAA-1229 / DSM 21871 / SI85-9A1): cbbL (Q48952)
- Avena sativa (Oat): rbcL (P48684)
- Averrhoa carambola (Star fruit): rbcL (Q9MTE7)
- Bambusa multiplex (Hedge bamboo) (Bambusa glaucescens): rbcL (P51994)
- Barbarea verna (Land cress) (Erysimum vernum): rbcL (A4QKB3)
- Barclaya longifolia (Orchid lily) (Hydrostemma longifolium): rbcL (Q05795)
- Barleria prionitis (Porcupine flower): rbcL (P28382)
- Barnadesia caryophylla (Xenophontia caryophylla): rbcL (P28381)
- Barnardia japonica (Chinese squill) (Scilla scilloides): rbcL (Q33162)
- Bartlettina sordida (Purple torch) (Eupatorium atrorubens): rbcL (Q37192)
- Basella alba (Malabar spinach) (Basella rubra): rbcL (P25828)
- Bauera rubioides (Dog rose): rbcL (Q31730)
- Bazzania trilobata (Greater whipwort) (Jungermannia trilobata): rbcL (P48685)
- Beaumontia grandiflora (Easter herald's trumpet): rbcL (O99001)
- Begonia metallica x Begonia sanguinea: rbcL (P28383)
- Bertiera breviflora: rbcL (Q31715)
- Berzelia lanuginosa (Buttonbush): rbcL (P36481)
- Betula nigra (River birch): rbcL (P28384)
- Betula papyrifera (Paper birch): rbcL (Q06022)
- Bigelowiella natans (Pedinomonas minutissima) (Chlorarachnion sp. (strain CCMP621)): rbcL (Q06J26)
- Bixa orellana (Lipstick tree): rbcL (O19872)
- Blechnopsis orientalis (Fish fern) (Blechnum orientale): rbcL (P43226)
- Borago officinalis (Bourrache) (Borage): rbcL (Q05985)
- Botrychium strictum (Fern) (Botrypus strictus): rbcL (P36477)
- Bouvardia ternifolia (Firecrackerbush) (Bouvardia glaberrima): rbcL (Q31886)
- Brachypodium distachyon (Purple false brome) (Trachynia distachya): rbcL (B3TN59)
- Bradyrhizobium diazoefficiens (strain JCM 10833 / BCRC 13528 / IAM 13628 / NBRC 14792 / USDA 110): cbbL (Q9ZI34)
- Bradyrhizobium sp. (strain BTAi1 / ATCC BAA-1182): cbbL1 (A5E993), cbbL2 (A5EF40), cbbL3 (A5EQ63)
- Bradyrhizobium sp. (strain ORS 278): cbbL1 (A4YNR1), cbbL2 (A4YQD3)
- Brasenia schreberi (Water shield): rbcL (Q05796)
- Brassica oleracea (Wild cabbage): rbcL (P48686)
- Brexia madagascariensis: rbcL (Q31738)
- Brownea coccinea (Rose of Venezuela): rbcL (P93988)
- Bryopsis maxima (Green alga): rbcL (P26958)
- Buddleja davidii (Butterfly bush): rbcL (P36482)
- Bursera inaguensis (Elaphrium inaguense): rbcL (P28385)
- Buxus microphylla (Littleleaf boxwood) (Japanese boxwood): rbcL (A6MM44)
- Buxus sempervirens (Common box) (Buxus colchica): rbcL (P31180)
- Byblis liniflora (Carnivorous plant): rbcL (P28386)
- Byrsonima crassifolia (Cajuil cimarron) (Malpighia crassifolia): rbcL (P28387)
- Cabomba caroliniana (Carolina fanwort): rbcL (Q05797)
- Cajanus cajan (Pigeon pea) (Cajanus indicus): rbcL (O63094)
- Calamus usitatus (Palm tree): rbcL (P25829)
- Callicarpa dichotoma (Purple beautyberry) (Porphyra dichotoma): rbcL (P36483)
- Callitriche heterophylla (Large water-starwort): rbcL (Q05986)
- Caltha palustris (Yellow marsh marigold): rbcL (P28388)
- Calycanthus floridus var. glaucus (Eastern sweetshrub) (Calycanthus fertilis var. ferax): rbcL (Q7YJW4)
- Calycophyllum candidissimum (Degame lemonwood tree) (Macrocnemum candidissimum): rbcL (Q31750)
- Camassia leichtlinii (Western quamash) (Chlorogalum leichtlinii): rbcL (Q95694)
- Camellia sinensis (Tea plant) (Thea sinensis): rbcL (P31181)
- Capsella bursa-pastoris (Shepherd's purse) (Thlaspi bursa-pastoris): rbcL (A4QKK0)
- Capsicum annuum (Capsicum pepper): rbcL (P27063)
- Capsicum baccatum (Peruvian pepper): rbcL (Q31951)
- Carica papaya (Papaya): rbcL (P48688)
- Carpinus caroliniana (American hornbeam): rbcL (Q06023)
- Carthamus tinctorius (Safflower): rbcL (P48689)
- Cassia fistula (Golden shower tree): rbcL (O20304)
- Castanea sativa (Sweet chestnut): rbcL (P48690)
- Casuarina equisetifolia (Beach she-oak) (Casuarina litorea): rbcL (P28389)
- Catesbaea spinosa: rbcL (Q33383)
- Cedrus atlantica (Atlas cedar) (Pinus atlantica): rbcL (Q9GGX6)
- Cedrus deodara (Deodar cedar) (Pinus deodara): rbcL (P26959)
- Cephalanthus occidentalis (Common buttonbush): rbcL (Q33323)
- Cephalotus follicularis (Albany pitcher plant): rbcL (P28390)
- Cerastium glomeratum (Sticky chickweed) (Mouse-eared chickweed): rbcL (P25830)
- Ceratopetalum gummiferum (New South Wales Christmas bush): rbcL (P28391)
- Ceratophyllum demersum (Rigid hornwort) (Coontail): rbcL (Q05798)
- Cercidiphyllum japonicum (Katsura tree): rbcL (Q05987)
- Cereibacter sphaeroides (Rhodobacter sphaeroides): cbbL (P27997), cbbM (P29278)
- Cereibacter sphaeroides (strain ATCC 17023 / DSM 158 / JCM 6121 / CCUG 31486 / LMG 2827 / NBRC 12203 / NCIMB 8253 / ATH 2.4.1.) (Rhodobacter sphaeroides): cbbM (Q3IX55), cbbL (Q3IYC2)
- Cereibacter sphaeroides (strain ATCC 17025 / ATH 2.4.3) (Rhodobacter sphaeroides): cbbL1 (A4WW35), cbbL2 (A4WZV1)
- Cereibacter sphaeroides (strain ATCC 17029 / ATH 2.4.9) (Rhodobacter sphaeroides): cbbM (A3PRW6), cbbL (A3PNX7)
- Cereibacter sphaeroides (strain KD131 / KCTC 12085) (Rhodobacter sphaeroides): cbbM (B9KTC8), cbbL (B9KQ06)
- Chaetosphaeridium globosum (Charophycean green alga) (Herposteiron globosum): rbcL (Q8SN66)
- Chara vulgaris (Common stonewort): rbcL (Q1ACK0)
- Cheiropleuria bicuspis (Fern) (Polypodium bicuspe): rbcL (P43227)
- Chiococca alba (West Indian milkberry) (Lonicera alba): rbcL (P36484)
- Chlamydomonas moewusii (Chlamydomonas eugametos): rbcL (P08211)
- Chlamydomonas reinhardtii (Chlamydomonas smithii): rbcL (P00877)
- Chloranthus spicatus (Chulantree) (Nigrina spicata): rbcL (A6MMD0)
- Chlorella vulgaris (Green alga): rbcL (P12466)
- Chlorokybus atmophyticus (Soil alga): rbcL (Q19V64)
- Chondrus crispus (Carrageen Irish moss) (Polymorpha crispa): rbcL (P48691)
- Chrysotila carterae (Marine alga) (Syracosphaera carterae): rbcL (Q08051)
- Cibotium barometz (Scythian lamb) (Polypodium barometz): rbcL (P43228)
- Cichorium intybus (Chicory): rbcL (P48693)
- Citrus sinensis (Sweet orange) (Citrus aurantium var. sinensis): rbcL (Q09MH0)
- Clarkia xantiana (Gunsight clarkia): rbcL (P28392)
- Clitoria ternatea (Butterfly pea): rbcL (O20346)
- Coffea arabica (Arabian coffee): rbcL (P48694)
- Coleochaete orbicularis (Charophycean green alga): rbcL (P48695)
- Coleonema pulchellum (Confetti bush): rbcL (Q07210)
- Colletia hystrix (Crucifixion thorn) (Colletia armata): rbcL (P31182)
- Combretum indicum (Rangoon creeper) (Quisqualis indica): rbcL (P28446)
- Convolvulus tricolor (Dwarf morning glory): rbcL (Q05988)
- Coriandrum sativum (Coriander) (Chinese parsley): rbcL (Q05579)
- Coriaria myrtifolia (Tanner's sumac): rbcL (P28394)
- Cornus alternifolia (Pagoda dogwood) (Swida alternifolia): rbcL (Q31948)
- Cornus canadensis (Bunchberry dogwood) (Chamaepericlymenum canadense): rbcL (P28393)
- Cornus florida (Flowering dogwood): rbcL (Q31983)
- Cornus kousa (Kousa dogwood) (Benthamidia kousa): rbcL (Q33369)
- Cornus obliqua (Silky dogwood) (Cornus amomum subsp. obliqua): rbcL (Q32040)
- Cornus oblonga: rbcL (Q32041)
- Cornus officinalis (Japanese cornel): rbcL (Q32042)
- Corylus cornuta (Beaked hazel) (Corylus rostrata): rbcL (Q06024)
- Corynocarpus laevigatus (New Zealand laurel): rbcL (P31183)
- Couroupita guianensis (Cannonball tree): rbcL (O98883)
- Crassula rupestris subsp. marnieriana (Pygmyweed) (Crassula marnierana): rbcL (P28395)
- Crocosphaera subtropica (strain ATCC 51142 / BH68) (Cyanothece sp. (strain ATCC 51142)): cbbL (B1WXH3)
- Crucianella angustifolia (Narrow-leaved crosswort): rbcL (Q31946)
- Cruciata glabra (Slender crosswort) (Valantia glabra): rbcL (Q31992)
- Crucihimalaya wallichii (Rock-cress) (Arabidopsis campestris): rbcL (A4QKT9)
- Cryptomeria japonica (Japanese cedar) (Cupressus japonica): rbcL (P48696)
- Cucumis sativus (Cucumber): rbcL (P27064)
- Cucurbita pepo (Vegetable marrow) (Summer squash): rbcL (P48697)
- Cunninghamia lanceolata (China fir) (Pinus lanceolata): rbcL (Q32026)
- Cupriavidus metallidurans (strain ATCC 43123 / DSM 2839 / NBRC 102507 / CH34) (Ralstonia metallidurans): cbbL (Q1LN92)
- Cupriavidus necator (Alcaligenes eutrophus) (Ralstonia eutropha): cbbL1 (P0C2C2)
- Cupriavidus necator (strain ATCC 17699 / DSM 428 / KCTC 22496 / NCIMB 10442 / H16 / Stanier 337) (Ralstonia eutropha): cbbL1 (Q0K1E0), cbbL2 (P42721)
- Cupriavidus taiwanensis (strain DSM 17343 / BCRC 17206 / CCUG 44338 / CIP 107171 / LMG 19424 / R1) (Ralstonia taiwanensis (strain LMG 19424)): cbbL (B3RBL8)
- Cuscuta exaltata (Tall dodder): rbcL (A8W3D6)
- Cuscuta gronovii (Common dodder) (Epithymum gronovii): rbcL (A7M906)
- Cuscuta obtusiflora (Peruvian dodder): rbcL (A8W3J2)
- Cuscuta reflexa (Southern Asian dodder): rbcL (P30401)
- Cuscuta sandwichiana (Hawaiian dodder) (Grammica sandwichiana): rbcL (Q49CC1)
- Cyanidioschyzon merolae (strain NIES-3377 / 10D) (Unicellular red alga): rbcL (Q85G81)
- Cyanidium caldarium (Red alga): rbcL (P37393)
- Cyanophora paradoxa: rbcL (P24312)
- Cyanothece sp. (strain PCC 7425 / ATCC 29141): cbbL (B8HQS5)
- Cycas taitungensis (Prince sago) (Cycas taiwaniana): rbcL (A6H5I5)
- Cylindrotheca sp. (strain N1) (Marine diatom): rbcL (P24673)
- Cyrilla racemiflora (Swamp titi): rbcL (P28396)
- Daphniphyllum sp: rbcL (P28397)
- Darlingtonia californica (California pitcher plant) (Chrysamphora californica): rbcL (P28398)
- Datura stramonium (Jimsonweed) (Common thornapple): rbcL (P48698)
- Daucus carota (Wild carrot): rbcL (Q0G9V4)
- Dechloromonas aromatica (strain RCB): cbbM (Q479W5)
- Dendrophthora clavata (Columbian mistletoe): rbcL (P48699)
- Deppea grandiflora: rbcL (Q33406)
- Detonula confervacea (Marine diatom) (Lauderia confervacea): rbcL (O98945)
- Dianthus caryophyllus (Carnation) (Clove pink): rbcL (P48700)
- Dichapetalum crassifolium: rbcL (P31184)
- Dicksonia antarctica (Australian tree fern): rbcL (P48701)
- Digitalis purpurea (Common foxglove): rbcL (P28399)
- Dillenia indica (Elephant apple) (Dillenia speciosa): rbcL (P28400)
- Dionaea muscipula (Venus flytrap): rbcL (P28401)
- Dioscorea elephantipes (Elephant's foot yam) (Testudinaria elephantipes): rbcL (A6MML5)
- Draba nemorosa (Woodland whitlowgrass): rbcL (A4QL27)
- Drimys granadensis: rbcL (Q06GY9)
- Drimys winteri (Winter's bark) (Drimys chilensis): rbcL (P28402)
- Drosera binata (Fork-leaved sundew) (Dismophyla binata): rbcL (P28403)
- Drosera burmannii (Burmese sundew): rbcL (P28404)
- Drosera capensis (Cape sundew): rbcL (P28405)
- Drosera dichrosepala (Rusty sundew): rbcL (P28406)
- Drosera filiformis (Thread-leaved sundew): rbcL (P28407)
- Drosera peltata (Pale sundew): rbcL (P28409)
- Drosera petiolaris (Woolly sundew) (Carnivorous plant): rbcL (P28410)
- Drosera regia (King sundew): rbcL (P28411)
- Drosophyllum lusitanicum (Portuguese sundew) (Drosera lusitanica): rbcL (P28408)
- Drymophloeus subdistichus (Palm tree): rbcL (P28259)
- Dunaliella tertiolecta (Green alga): rbcL (Q2TGZ2)
- Ectocarpus siliculosus (Brown alga) (Conferva siliculosa): rbcL (P24313)
- Emiliania huxleyi (Coccolithophore) (Pontosphaera huxleyi): rbcL (Q4G3F4)
- Epacris sp: rbcL (P28412)
- Ephedra sinica (Chinese ephedra) (Ma huang): rbcL (Q37328)
- Ephedra tweediana (Vining horsetail): rbcL (Q32223)
- Equisetum arvense (Field horsetail) (Common horsetail): rbcL (P48702)
- Eremothamnus marlothianus: rbcL (Q33443)
- Eriodictyon californicum (California yerba santa) (Wigandia californica): rbcL (P28413)
- Erythrina crista-galli (Cockspur coral tree) (Micropteryx crista-galli): rbcL (Q33438)
- Eucalyptus globulus subsp. globulus (Tasmanian blue gum): rbcL (Q49KZ0)
- Eucommia ulmoides (Hardy rubber tree): rbcL (P28415)
- Eucryphia lucida (Leatherwood): rbcL (P28414)
- Euglena geniculata: rbcL (P48070)
- Euglena gracilis: rbcL (P00878)
- Euglena longa (Euglenophycean alga) (Astasia longa): rbcL (P26490)
- Euglena myxocylindracea: rbcL (P48072)
- Euglena pisciformis: rbcL (P48073)
- Euglena stellata: rbcL (P48074)
- Euglena viridis (Cercaria viridis): rbcL (P48075)
- Euglenaria anabaena (Microalga) (Euglena anabaena): rbcL (P48069)
- Euonymus maackii (Maack's spindle tree) (Euonymus hamiltonianus var. maackii): rbcL (P31186)
- Euphorbia characias (Albanian spurge): rbcL (P69567)
- Euphorbia dulcis (Sweet spurge): rbcL (P69568)
- Euphorbia esula (Leafy spurge): rbcL (P69569)
- Euryale ferox (Gorgon plant) (Prickly water lily): rbcL (Q05799)
- Exacum affine (Persian violet): rbcL (Q05989)
- Fagopyrum esculentum subsp. ancestrale (Wild buckwheat): rbcL (Q7GDW5)
- Flaveria bidentis (Coastal plain yellowtops) (Ethulia bidentis): rbcL (P19161)
- Flaveria pringlei: rbcL (P19162)
- Fouquieria splendens (Ocotillo): rbcL (Q05990)
- Fragaria ananassa (Strawberry) (Fragaria chiloensis x Fragaria virginiana): rbcL (P48703)
- Galdieria sulphuraria (Red alga): rbcL (P23755)
- Galium album (White bedstraw): rbcL (Q32255)
- Galium aparine (Catchweed bedstraw) (Cleavers): rbcL (Q32256)
- Galium corsicum: rbcL (Q32271)
- Galium elongatum (Great marsh bedstraw) (Galium palustre subsp. elongatum): rbcL (Q32283)
- Galium lucidum: rbcL (Q32303)
- Galium palustre (Common marsh bedstraw) (Rubia palustris): rbcL (Q32345)
- Galium parisiense (Wall bedstraw): rbcL (Q32344)
- Galium scabrum: rbcL (Q32360)
- Garrya elliptica (Wavyleaf silktassel): rbcL (P28416)
- Gerbera jamesonii (Transvaal daisy): rbcL (P51101)
- Geum borisii (Avens) (Geum bulgaricum x Geum reptans): rbcL (P31188)
- Geum quellyon (Chilean avens) (Geum chiloense): rbcL (P28418)
- Ginkgo biloba (Ginkgo) (Maidenhair tree): rbcL (P48704)
- Gladiolus gueinzii (Coastal gladiolus): rbcL (P93906)
- Gleichenia japonica (Urajiro) (Fern): rbcL (P48705)
- Gloeobacter violaceus (strain ATCC 29082 / PCC 7421): cbbL (Q7NIM7)
- Gloeothece citriformis (strain PCC 7424) (Cyanothece sp. (strain PCC 7424)): cbbL (B7K7P3)
- Glycine max (Soybean) (Glycine hispida): rbcL (P27066)
- Glycyrrhiza echinata (Licorice): rbcL (O62970)
- Gnetum parvifolium (Small-leaved jointfir) (Gnetum scandens var. parvifolium): rbcL (A6BM42)
- Gonopterodendron arboreum (Maracaibo lignum-vitae) (Bulnesia arborea): rbcL (O19989)
- Gossypium barbadense (Sea Island cotton) (Hibiscus barbadensis): rbcL (A0ZZ43)
- Gossypium hirsutum (Upland cotton) (Gossypium mexicanum): rbcL (P14958)
- Gracilaria tenuistipitata var. liui (Red alga): rbcL (Q6B8P0)
- Guillardia theta (Cryptophyte) (Cryptomonas phi): rbcL (P14957)
- Guizotia abyssinica (Niger) (Ramtilla): rbcL (B2LMK1)
- Halesia carolina (Carolina silverbell): rbcL (O98890)
- Halorhodospira halophila (strain DSM 244 / SL1) (Ectothiorhodospira halophila (strain DSM 244 / SL1)): cbbL (A1WVW0)
- Halothiobacillus neapolitanus (strain ATCC 23641 / DSM 15147 / CIP 104769 / NCIMB 8539 / c2) (Thiobacillus neapolitanus): cbbL (O85040), cbbM (Q9ZHZ4)
- Hamamelis mollis (Chinese witch hazel): rbcL (P28419)
- Haptolina hirta (Plankton alga) (Chrysochromulina hirta): rbcL (P48692)
- Hedera helix (English ivy): rbcL (P28421)
- Heliamphora nutans (Venezuelan marsh pitcher plant): rbcL (P28422)
- Helianthus annuus (Common sunflower): rbcL (P45738)
- Hemionitis engywookii (Fendler's false cloak fern) (Argyrochosma fendleri): rbcL (Q32668)
- Heuchera micrantha (Alum root): rbcL (P28423)
- Hippocratea richardiana: rbcL (P31189)
- Holococcolithophora sphaeroidea (Coccolithophore) (Calyptrosphaera sphaeroidea): rbcL (P48687)
- Hordeum vulgare (Barley): rbcL (P05698)
- Humiria balsamifera (Tauroniro): rbcL (P28424)
- Huperzia lucidula (Shining clubmoss) (Lycopodium lucidulum): rbcL (Q5SCV9)
- Hydnophytum formicarum (Ant plant): rbcL (Q32397)
- Hydrogenophaga pseudoflava (Pseudomonas carboxydoflava): cbbL (Q9ZB35)
- Hydrogenophilus thermoluteolus (Pseudomonas hydrogenothermophila): cbbL (Q51856)
- Hydrogenovibrio crunogenus (strain DSM 25203 / XCL-2) (Thiomicrospira crunogena): cbbL1 (Q31IK0), cbbL2 (Q31HD9), cbbM (Q31IK3)
- Hydrogenovibrio marinus: cbbL1 (Q59458), cbbL2 (Q59460), cbbM (Q59462)
- Hydrophyllum virginianum (Eastern waterleaf): rbcL (P28425)
- Hyophorbe lagenicaulis (Bottle palm): rbcL (Q9BA49)
- Icacina mannii: rbcL (P31190)
- Idesia polycarpa (Iigiri tree): rbcL (Q9XPR5)
- Ilex aquifolium (English holly): rbcL (P31191)
- Ilex ciliospinosa (Sichuan holly): rbcL (P31192)
- Ilex crenata (Japanese holly): rbcL (P28426)
- Ilex pernyi (Perny's holly): rbcL (Q07049)
- Illicium oligandrum (Star anise): rbcL (A6MMV2)
- Ipomoea purpurea (Common morning glory) (Pharbitis purpurea): rbcL (P28260)
- Iris ensata (Japanese iris) (Iris kaempferi): rbcL (P92306)
- Iris germanica (Bearded iris) (German iris): rbcL (Q37227)
- Isophysis tasmanica: rbcL (P92463)
- Jasminum nudiflorum (Winter jasmine): rbcL (Q06RC1)
- Jasminum simplicifolium subsp. suavissimum (Native jasmine) (Jasminum suavissimum): rbcL (P28427)
- Justicia odora (Water willow) (Dianthera odora): rbcL (P28428)
- Keteleeria davidiana (David's keteleeria) (Pseudotsuga davidiana): rbcL (P26960)
- Kigelia africana (Sausage tree) (Kigelia pinnata): rbcL (O98664)
- Kryptoperidinium triquetrum (Dinoflagellate) (Heterocapsa triquetra): rbcL (Q5ENN5)
- Lactuca sativa (Garden lettuce): rbcL (P48706)
- Larix occidentalis (Western larch): rbcL (P69570)
- Lathraea clandestina (Purple toothwort): rbcL (Q33584)
- Lavandula lanata (Woolly lavender): rbcL (Q33600)
- Lemna minor (Common duckweed): rbcL (A9L9A4)
- Lepidium virginicum (Virginia pepperweed): rbcL (A4QLB4)

This is EC 4.1.1.39, ribulose-bisphosphate carboxylase.
Other names: carboxydismutase; diphosphoribulose carboxylase; D-ribulose-1,5-bisphosphate carboxylase; D-ribulose 1,5-diphosphate carboxylase; ribulose 1,5-bisphosphate carboxylase; ribulose 1,5-bisphosphate carboxylase/oxygenase; ribulose 1,5-diphosphate carboxylase; ribulose 1,5-diphosphate carboxylase/oxygenase; ribulose bisphosphate carboxylase/oxygenase; ribulose diphosphate carboxylase; ribulose diphosphate carboxylase/oxygenase; RuBisCO; RuBP carboxylase
Class: Lyases (EC 4.-.-.-) > Carbon-carbon lyases (EC 4.1.-.-) > Carboxy-lyases (EC 4.1.1.-)
Comments:
- Will utilize O2 instead of CO2, forming 3-phospho-D-glycerate and 2-phosphoglycolate. (part 1 of 2)
